Plagl1 (MGI:MGI:1100874)
GO-CAM causal activity model. Organism: Mus musculus.

Annotated activities:
- Plagl1 has DNA binding [GO_REF:0000008]
- Plagl1 acts causally upstream of or within regulation of gene expression (input Acan) [PMID 19389355]
- Plagl1 acts causally upstream of or within skeletal muscle cell differentiation (results in acquisition of features of sperm) [PMID 22147266]
- Plagl1 acts causally upstream of or within positive regulation of transcription by RNA polymerase II [GO_REF:0000008]
- Plagl1 has protein binding; input Rarg [PMID 19389355]